Compound: Jatrorrhizine
KEGG compound C09553

## Properties
* Formula: C20H20NO4
* Exact mass: 338.1392
* Mol weight: 338.38

## Classification
* Phytochemical compounds > Alkaloids > Alkaloids derived from tyrosine > Isoquinoline alkaloids

## Cross-references
* CAS: 3621-38-3
* PubChem: 11744
* KNApSAcK: C00001874
* NIKKAJI: J37.067C
